A compound

## Properties
- Formula: C14H13F4N3O2S
- Exact mass: 363.0665
- Mol weight: 363.33

## Classification
- Pesticides > Pesticides > Herbicides > Anilide herbicides

The compound described above: Flufenacet
KEGG compound C18731

## Cross-references
- CAS: 142459-58-3
- PubChem: 124489405
- ChEBI: 81920
